Ca2+/calcineurin pathway and Ras-signaling pathway in C
The Stress-Activated Signaling (SAS) Pathways of a Human Fungal Pathogen, Cryptococcus neoformans. Kwang-Woo Jung, et al. Mycobiology. 2009 Sep;37(3):161-170. PMC3749383, F3

The Ca2+/calcineurin pathway and Ras-signaling pathway in C. neoformans. These two pathways are also involved in a variety of stress responses, including thermotolerance and pheromone-responsive mating. Calmodulin (Cam1) binds four Ca2+ molecules via four EF hand motifs. Subsequently, Ca2+-bound Cam1 activates calcineurin, a complex composed of a catalytic subunit A and a regulatory subunit B. Cyclophilin A and FK506-binding protein (FKBP12) bound with CsA and FK506, respectively, inhibit the activation of calcineurin. The Ras-signaling pathway governs thermotolerance in a Cdc24 (a guanine nucleotide exchange factor) and Cdc42 (GTPase)-dependent manner. Ras1 and Ras2 share some functions in both thermotolerance and mating.

Possible Homo sapiens genes, matched automatically to the figure's text: CWC27, PPIL6, PPIL4, PPIH, PPIL1, CDC42, PPIL2, FKBP1A, PPIE, PPIAL4A, PPIAL4C, PPIF, PPWD1, PPIC, PPID, PPIAL4G, PPIA, PPIB, PPIL3
